2 reactions in ModelSEED biochemistry, ordered through shared intermediates.

1. NADPH + H+ + Acetone <=> NADP + 2-Propanol
  Propan-2-ol:NADP+ oxidoreductase, rxn01130; EC 1.1.1.80; dG'0 -1.8 +/- 1.0 kcal/mol (openTECR)
2. 2 H2O + ATP + CO2 + Acetone <=> 2 Phosphate + AMP + 3 H+ + Acetoacetate
  acetone:carbon-dioxide ligase (AMP-forming), rxn04000; EC 6.4.1.6

The MetaCyc pathway above is acetone degradation II (to acetoacetate).
Classes: Acetone Degradation; Fatty Acid and Lipid Degradation; Degradation/Utilization/Assimilation